Pathway: UDP-N-acetyl-alpha-D-glucosamine biosynthesis
Organism: Marinomonas sp. (strain MWYL1)

Class: Nucleotide-sugar biosynthesis

Sub-pathway: N-acetyl-alpha-D-glucosamine 1-phosphate from alpha-D-glucosamine 6-phosphate (route II)
Step 2 of 2: Bifunctional protein GlmU, gene glmU (Mmwyl1_0771), UniProt A6VTC6, EC 2.7.7.23, 2.3.1.157
  alpha-D-glucosamine 1-phosphate + acetyl-CoA = N-acetyl-alpha-D-glucosamine 1-phosphate + CoA + H(+) [RHEA:13725]
  N-acetyl-alpha-D-glucosamine 1-phosphate + UTP + H(+) = UDP-N-acetyl-alpha-D-glucosamine + diphosphate [RHEA:13509]
  Cofactors: Mg(2+)
  Location: Cytoplasm
  Function: Catalyzes the last two sequential reactions in the de novo biosynthetic pathway for UDP-N-acetylglucosamine (UDP-GlcNAc). The C-terminal domain catalyzes the transfer of acetyl group from acetyl coenzyme A to glucosamine-1-phosphate (GlcN-1-P) to produce N-acetylglucosamine-1-phosphate (GlcNAc-1-P), which is converted into UDP-GlcNAc by the transfer of uridine 5-monophosphate (from uridine 5-triphosphate), a reaction catalyzed by the N-terminal domain.
  Evidence for the pathway: by sequence model

Sub-pathway: UDP-N-acetyl-alpha-D-glucosamine from N-acetyl-alpha-D-glucosamine 1-phosphate
Step 1 of 1: Bifunctional protein GlmU, gene glmU (Mmwyl1_0771), UniProt A6VTC6, EC 2.7.7.23, 2.3.1.157
  alpha-D-glucosamine 1-phosphate + acetyl-CoA = N-acetyl-alpha-D-glucosamine 1-phosphate + CoA + H(+) [RHEA:13725]
  N-acetyl-alpha-D-glucosamine 1-phosphate + UTP + H(+) = UDP-N-acetyl-alpha-D-glucosamine + diphosphate [RHEA:13509]
  Cofactors: Mg(2+)
  Location: Cytoplasm
  Evidence for the pathway: by sequence model
